MNXR145301: inositol 2-dehydrogenase

Reaction: NADH (MNXM10) + scyllo-inosose (MNXM1102164) + H(+) (MNXM1) = inositol (MNXM727692) + NAD(+) (MNXM8)
Mass and charge balanced.
EC numbers: 1.1.1.18 (inositol 2-dehydrogenase)

The same reaction in each source database:
- SABIO-RK 1420: NAD+ + myo-Inositol = NADH + H+ + 2,4,6/3,5-Pentahydroxycyclohexanone
